Pathway: XMP biosynthesis via salvage pathway
Organism: Buchnera aphidicola subsp. Acyrthosiphon pisum (strain APS) (Acyrthosiphon pisum symbiotic bacterium)

Class: Purine metabolism

Sub-pathway: XMP from xanthine
Step 1 of 1: Xanthine-guanine phosphoribosyltransferase, gene gpt (BU251), UniProt P57339, EC 2.4.2.-, 2.4.2.22
  guanine + 5-phospho-alpha-D-ribose 1-diphosphate => GMP + diphosphate [RHEA:25424]
  xanthine + 5-phospho-alpha-D-ribose 1-diphosphate => XMP + diphosphate [RHEA:10800]
  hypoxanthine + 5-phospho-alpha-D-ribose 1-diphosphate => IMP + diphosphate [RHEA:17973]
  Cofactors: Mg(2+)
  Location: Cell inner membrane; Peripheral membrane protein
  Function: Purine salvage pathway enzyme that catalyzes the transfer of the ribosyl-5-phosphate group from 5-phospho-alpha-D-ribose 1-diphosphate (PRPP) to the N9 position of the 6-oxopurines guanine and xanthine to form the corresponding ribonucleotides GMP (guanosine 5'-monophosphate) and XMP (xanthosine 5'-monophosphate), with the release of PPi. To a lesser extent, also acts on hypoxanthine.
  Evidence for the pathway: by sequence model
